ash2l (ZFIN:ZDB-GENE-030131-494)
Organism: Danio rerio
Type: Gene Ontology causal activity model

Annotated activities:
- ash2l acts causally upstream of or within primitive erythrocyte differentiation [mutant phenotype: PMID 24240475]
- ash2l acts causally upstream of or within hematopoietic progenitor cell differentiation [mutant phenotype: PMID 24240475]